Organism: Cyanidium caldarium (Red alga)

Sub-pathway: protein N(6)-(lipoyl)lysine from octanoyl-[acyl-carrier-protein]
Step 1 of 2: Probable octanoyltransferase, gene lipB, UniProt O19898, EC 2.3.1.181
  octanoyl-[ACP] + L-lysyl-[protein] = N(6)-octanoyl-L-lysyl-[protein] + holo-[ACP] + H(+) [RHEA:17665]
  Location: Plastid, chloroplast
  Function: Catalyzes the transfer of endogenously produced octanoic acid from octanoyl-acyl-carrier-protein onto the lipoyl domains of lipoate-dependent enzymes. Lipoyl-ACP can also act as a substrate although octanoyl-ACP is likely to be the physiological substrate (By similarity).

Pathway: protein lipoylation via endogenous pathway (protein modification) in Cyanidium caldarium (Red alga).
